Data on one enzyme class from the literature (BRENDA) (part 2 of 4)
Reaction: alpha-linolenoyl-CoA + 2 ferrocytochrome b5 + O2 + 2 H+ = stearidonoyl-CoA + 2 ferricytochrome b5 + 2 H2O
Natural substrates and products in Salmo salar: alpha-linolenoyl-CoA + ferrocytochrome b5 + O2 + H+ -> stearidonoyl-CoA + ferricytochrome b5 + H2O [Sayanova 2012]; linoleoyl-CoA + ferrocytochrome b5 + O2 + H+ -> gamma-linolenoyl-CoA + ferricytochrome b5 + H2O [Sayanova 2012]
Substrates and products in Salmo salar: no activity with 20:4n-3, 20:3n-6, 22:5n-3, and 22:4n-6 with by DELTA6fad_b [Monroig 2010]; no activity with 20:4n-3, 20:3n-6, 22:5n-3, and 22:4n-6 with DELTA6fad_c [Monroig 2010]
Cofactors in Salmo salar: cytochrome b5 [Sayanova 2012]
Function in Salmo salar: comparison of seawater and freshwater fish desaturated fatty acid comtents, expression profiles and substrate specificities, overview [Vagner 2011]; physiological function (mechanisms involved in the nutritional modulation of DELTA6D, overview) [Vagner 2011]; nutritional regulation, overview [Monroig 2010]
Source tissue in Salmo salar: adipose tissue (expression is higher in salmon fed a diet containing vegetable oil than in fish fed a diet containing fish oil) [Zheng 2005]; brain (high expression) [Zheng 2005]; gill [Zheng 2005]; heart [Zheng 2005]; intestine (high expression, expression is higher in salmon fed a diet containing vegetable oil than in fish fed a diet containing fish oil) [Zheng 2005]; kidney [Zheng 2005]; liver (high expression, expression is higher in salmon fed a diet containing vegetable oil than in fish fed a diet containing fish oil) [Zheng 2005]; muscle (red muscle: expression is higher in salmon fed a diet containing vegetable oil than in fish fed a diet containing fish oil) [Zheng 2005]; spleen [Zheng 2005]; tissue distribution profile, overview [Monroig 2010]
Cloning in Salmo salar: expression in Saccharomyces cerevisiae [Zheng 2005]; gene DELTA6fad_a, several variants, genetic structure, DNA and amino acid sequence determination and analysis, phylogenetic analysis, expression in Saccharomyces cerevisiae [Monroig 2010]; gene DELTA6fad_b, several variants, genetic structure, DNA and amino acid sequence determination and analysis, phylogenetic analysis, expression in Saccharomyces cerevisiae [Monroig 2010]; gene DELTA6fad_c, several variants, genetic structure, DNA and amino acid sequence determination and analysis, phylogenetic analysis, expression in Saccharomyces cerevisiae [Monroig 2010]; expressed in Camelina sativa [Sayanova 2012]; gene fadsd6, real-time PCR enzyme expression and copy number analysis, recombinant expression in Danio rerio. The eicosapentaenoic acid (EPA) content is 1.9fold higher in F2 transgenic delta-6 desaturase transgenic zebrafish than in wild-type fish, the fish exhibiting FADS6 enzyme expression are bigger than wild-type fish. henotype, overview. By 48 h post-infection with Vibrio alginolyticus, expression of IL-10 gene is 3.3fold higher in delta-6 desaturase transgenic fish than in wild-type fish. Expression of TLR1, TLR3, TLR4, TRAM, and NF-kappaB is also significantly different between the transgenic and wild-type fish [Wang 2014]
Reaction and mechanism in Glossomastix chrysoplasta: linoleoyl-CoA + 2 ferrocytochrome b5 + O2 + 2 H+ = gamma-linolenoyl-CoA + 2 ferricytochrome b5 + 2 H2O (molecular mechanisms underlying catalytic activity of delta 6 desaturase) [Shi 2017]
Natural substrates and products in Glossomastix chrysoplasta: alpha-linolenoyl-CoA + 2 ferrocytochrome b5 + O2 + 2 H+ -> stearidonoyl-CoA + 2 ferricytochrome b5 + 2 H2O [Shi 2017]; linoleoyl-CoA + 2 ferrocytochrome b5 + O2 + 2 H+ -> gamma-linolenoyl-CoA + 2 ferricytochrome b5 + 2 H2O [Shi 2017]
Substrates and products in Glossomastix chrysoplasta: gamma-linolenic acid + AH2 + O2 -> cis-6,9,12,15-octadecatetraenoic acid + A + H2O [Hsiao 2007]; linoleic acid + AH2 + O2 -> gamma-linolenic acid + A + H2O [Hsiao 2007]; alpha-linolenoyl-CoA + 2 ferrocytochrome b5 + O2 + 2 H+ -> stearidonoyl-CoA + 2 ferricytochrome b5 + 2 H2O (preferred substrate) [Shi 2017]
KM in Glossomastix chrysoplasta: Michaelis-Menten kinetics [Shi 2017]
Function in Glossomastix chrysoplasta: structure-function relationship, domain-swapping approach, two regions are essential to the catalytic mechanism: one that extends from the end of the fourth to the beginning of the fifth cytoplasmic transmembrane domain, and another that includes the C-terminal region that occurs after the sixth cytoplasmic transmembrane domain. Fatty acid contents of wild-type and mutant strains, overview [Shi 2017]; physiological function (delta 6 desaturase (FADS2) is a critical bifunctional enzyme required for polyunsaturated fatty acid biosynthesis, high catalytic activity of FADS2s from Glossomastix chrysoplasta. It controls the conversion of linoleoyl-CoA and alpha-linolenoyl-CoA to gamma-linolenic acid and stearidonic acid, respectively) [Shi 2017]
Localisation in Glossomastix chrysoplasta: endoplasmic reticulum membrane (a transmembrane enzyme) [Shi 2017]
Variants in Glossomastix chrysoplasta: D313I (site-directed mutagenesis, mutant shows slightly reduced activity compared to the wild-type enzyme) [Shi 2017]; D367H (site-directed mutagenesis, mutant shows similar activity compared to the wild-type enzyme) [Shi 2017]; F310L (site-directed mutagenesis, mutant shows similar activity compared to the wild-type enzyme) [Shi 2017]; I390L (site-directed mutagenesis, mutant shows similar activity with linoleoyl-CoA and reduced activity with alpha-linolenoyl-CoA compared to the wild-type enzyme) [Shi 2017]; M384S/M385L (site-directed mutagenesis, mutant shows significantly increased activity compared to the wild-type enzyme) [Shi 2017]; construction of chimeric enzymes of delta6 desaturases from Glossomastix chrysoplasta and Thalassiosira pseudonana, chimera 7 with GcFADS2 residues 285-315 replaced by TpFADS2 residues 291-324 shows about 5fold increased activity with both substrates compared to the wild-type enzyme, the catalytic efficiency of chimera 9 with GcFADS2 residues 359-458 replaced by TpFADS2 residues 370-484 is also increased. The other chimeras exhibit a catalytic efficiency not significantly different both substrates compared with that exhibited by wild-type GcFADS2/TpFADS2. Fatty acid contents of wild-type and mutant strains, overview [Shi 2017]; N388H (site-directed mutagenesis, mutant shows similar activity compared to the wild-type enzyme) [Shi 2017]; S306T (site-directed mutagenesis, mutant shows similar activity compared to the wild-type enzyme) [Shi 2017]; S322A (site-directed mutagenesis, mutant shows highly increased activity compared to the wild-type enzyme) [Shi 2017]; T302V (site-directed mutagenesis, mutant shows highly increased activity compared to the wild-type enzyme) [Shi 2017]; T302V (site-directed mutagenesis, mutant shows potently increased activity compared to the wild-type enzyme) [Shi 2017]; Y375F (site-directed mutagenesis, mutant shows significantly increased activity compared to the wild-type enzyme) [Shi 2017]
Cloning in Glossomastix chrysoplasta: expressed in Saccharomyces cerevisiae strain BY4741, two different mRNA variants [Hsiao 2007]; gene D6, recombinant expression in Saccharomyces [Shi 2017]
Natural substrates and products in Micromonas pusilla: alpha-linolenoyl-CoA + 2 ferrocytochrome b5 + O2 + 2 H+ -> stearidonoyl-CoA + 2 ferricytochrome b5 + 2 H2O [Shi 2015]; linoleoyl-CoA + 2 ferrocytochrome b5 + O2 + 2 H+ -> gamma-linolenoyl-CoA + 2 ferricytochrome b5 + 2 H2O [Shi 2015, Shi 2016]; delta 6 desaturase (FADS6) is a key bifunctional enzyme desaturating linoleic acid or alpha-linolenic acid, analysis of the molecular mechanism of substrate specificity, overview [Shi 2015]; alpha-linolenoyl-CoA + 2 ferrocytochrome b5 + O2 + 2 H+ -> stearidonoyl-CoA + 2 ferricytochrome b5 + 2 H2O (preferred substrate) [Shi 2016]
Substrates and products in Micromonas pusilla: alpha-linolenoyl-CoA + 2 ferrocytochrome b5 + O2 + 2 H+ -> stearidonoyl-CoA + 2 ferricytochrome b5 + 2 H2O (preferred substrate) [Shi 2015]; the enzyme MpFADS6 shows a substrate preference for alpha-linolenoyl-CoA, sequences between the histidine boxes I and II plays a pivotal role in substrate preference, mutational analysis, substrate specificities of wild-type and mutant enzymes, overview. MpFADS6 has a preference for the alpha-linolenoyl-CoA substrate with a 66.5% conversion rate [Shi 2015]
Cofactors in Micromonas pusilla: cytochrome b5 (a cytochrome b5-like domain, HPGG, is located near the N terminus, which is required as an electron donor for fatty acid desaturation) [Shi 2015]; cytochrome b5 [Shi 2016]
Function in Micromonas pusilla: metabolism (the enzyme is involved in the aerobic very long chain-polyunsaturated fatty acid biosynthetic pathways, overview) [Shi 2015]; physiological function (microbial species have different propensity for accumulating omega6- or omega3-series polyunsaturated fatty acids, which may be determined by the substrate preference of FADS6 enzyme, molecular mechanism of FADS6 substrate specificity, overview. Micromonas pusilla strain CCMP1545 synthesizes high levels of eicosapentaenoic acid) [Shi 2015]
Localisation in Micromonas pusilla: membrane (prediction of transmembrane helices and topology for MpFADS6) [Shi 2015]; membrane [Shi 2016]
Variants in Micromonas pusilla: E222S (site-directed mutagenesis, the mutant's relative conversion rate of alpha-linolenoyl-CoA is reduced by almost 50% compared to the wild-type enzyme) [Shi 2015]; G194L (site-directed mutagenesis, the mutant's relative conversion rate of alpha-linolenoyl-CoA is significantly reduced to 6.50% compared to the wild-type enzyme) [Shi 2015]; M227K (site-directed mutagenesis, the mutant's relative conversion rate of alpha-linolenoyl-CoA is reduced by almost 50% compared to the wild-type enzyme) [Shi 2015]; construction of chimeric mutant genes from MaFADS6 and MpFADS6 genes, the former from Mortierella alpina strain ATCC 32222, overview. The relative conversion rate for linoleoyl-CoA remains low in all mutants compared to the wild-type enzyme [Shi 2015]; Q209G (site-directed mutagenesis, the mutation does not lead to major changes in substrate preference) [Shi 2015]; S197Q (site-directed mutagenesis, the mutation does not lead to major changes in substrate preference) [Shi 2015]; V189L/Q190A (site-directed mutagenesis, the mutation does not lead to major changes in substrate preference) [Shi 2015]; V399I/I400E (site-directed mutagenesis, the mutant's relative conversion rate of alpha-linolenoyl-CoA is reduced by almost 50% compared to the wild-type enzyme) [Shi 2015]
Temperature optimum in Micromonas pusilla: 28 °C (in vivo assay at) [Shi 2015]
Cloning in Micromonas pusilla: gene FADS6, sequence comparisons, recombinant expression of wild-type and mutant enzymes in Saccharomyces cerevisiae strain INVSc1, subcloning in Escherichia coli Top 10 cells [Shi 2015]; recombinant overexpression of MpFADS6 in a uracil-auxotrophic Mortierella alpina strain to enhance eicosapentaenoic acid production in Mortierella alpina by favoring the omega3 pathway, using the Agrobacterium tumefaciens-mediated transformation method. The expression of MpFADS6 results in a 26.2fold increase in EPA production compared to wild-type Mortierella alpina [Shi 2016]
Reaction and mechanism in Thalassiosira pseudonana: alpha-linolenoyl-CoA + 2 ferrocytochrome b5 + O2 + 2 H+ = stearidonoyl-CoA + 2 ferricytochrome b5 + 2 H2O (molecular mechanisms underlying catalytic activity of delta 6 desaturase) [Shi 2017]; linoleoyl-CoA + 2 ferrocytochrome b5 + O2 + 2 H+ = gamma-linolenoyl-CoA + 2 ferricytochrome b5 + 2 H2O (molecular mechanisms underlying catalytic activity of delta 6 desaturase) [Shi 2017]
Natural substrates and products in Thalassiosira pseudonana: alpha-linolenoyl-CoA + 2 ferrocytochrome b5 + O2 + 2 H+ -> stearidonoyl-CoA + 2 ferricytochrome b5 + 2 H2O [Shi 2017]; linoleoyl-CoA + 2 ferrocytochrome b5 + O2 + 2 H+ -> gamma-linolenoyl-CoA + 2 ferricytochrome b5 + 2 H2O [Shi 2017]
Substrates and products in Thalassiosira pseudonana: linoleoyl-CoA + 2 ferrocytochrome b5 + O2 + 2 H+ -> gamma-linolenoyl-CoA + 2 ferricytochrome b5 + 2 H2O (preferred substrate) [Shi 2017]
KM in Thalassiosira pseudonana: Michaelis-Menten kinetics [Shi 2017]
Function in Thalassiosira pseudonana: structure-function relationship, domain-swapping approach, two regions are essential to the catalytic mechanism: one that extends from the end of the fourth to the beginning of the fifth cytoplasmic transmembrane domain, and another that includes the C-terminal region that occurs after the sixth cytoplasmic transmembrane domain. Fatty acid contents of wild-type an dmutant strains, overview [Shi 2017]; physiological function (delta 6 desaturase (FADS2) is a critical bifunctional enzyme required for polyunsaturated fatty acid biosynthesis, high catalytic activity of FADS2s from Thalassiosira pseudonana. It controls the conversion of linoleoyl-CoA and alpha-linolenoyl-CoA to gamma-linolenic acid and stearidonic acid, respectively) [Shi 2017]
Localisation in Thalassiosira pseudonana: endoplasmic reticulum membrane (a transmembrane enzyme) [Shi 2017]
Variants in Thalassiosira pseudonana: H360D (site-directed mutagenesis, mutant shows slightly reduced activity compared to the wild-type enzyme) [Shi 2017]; H381N (site-directed mutagenesis, mutant shows slightly reduced activity compared to the wild-type enzyme) [Shi 2017]; I306L (site-directed mutagenesis, mutant shows slightly reduced activity compared to the wild-type enzyme) [Shi 2017]; L303F (site-directed mutagenesis, mutant shows slightly reduced activity compared to the wild-type enzyme) [Shi 2017]; L383I (site-directed mutagenesis, mutant shows slightly reduced activity compared to the wild-type enzyme) [Shi 2017]; M384S/M385 (site-directed mutagenesis, mutant shows reduced activity compared to the wild-type enzyme) [Shi 2017]; construction of chimeric enzymes of delta6 desaturases from Glossomastix chrysoplasta and Thalassiosira pseudonana, e.g. chimera 16 with TpFADS2 residues 291-324 replaced by GcFADS2 residues 285-315 shows decreased activity with both substrates compared to the wild-type enzyme. The replacement of the aa359-458 region of GcFADS2 results in a significant reduction in catalytic activity against both substrates, such that chimera 18 exhibits a decreased catalytic efficiency which represents the lowest rate observed among the TpFADS2 chimeras. The other chimeras exhibit a catalytic efficiency not significantly different both substrates compared with that exhibited by wild-type GcFADS2/TpFADS2. Fatty acid contents of wild-type an dmutant strains, overview [Shi 2017]; S322A (site-directed mutagenesis, mutant shows reduced activity compared to the wild-type enzyme) [Shi 2017]; T299S (site-directed mutagenesis, mutant shows slightly reduced activity compared to the wild-type enzyme) [Shi 2017]; T302V (site-directed mutagenesis, the mutant shows reduced activity compared to the wild-type enzyme) [Shi 2017]; Y375F (site-directed mutagenesis, mutant shows reduced activity compared to the wild-type enzyme) [Shi 2017]
Cloning in Thalassiosira pseudonana: gene desI, recombinant expression in Saccharomyces [Shi 2017]
Natural substrates and products in Acanthopagrus schlegelii: alpha-linolenoyl-CoA + 2 ferrocytochrome b5 + O2 + 2 H+ -> stearidonoyl-CoA + 2 ferricytochrome b5 + 2 H2O [Kim 2014]; linoleoyl-CoA + 2 ferrocytochrome b5 + O2 + 2 H+ -> gamma-linolenoyl-CoA + 2 ferricytochrome b5 + 2 H2O [Kim 2014]
Substrates and products in Acanthopagrus schlegelii: alpha-linoleoyl-CoA + AH2 + O2 -> stearidonoyl-CoA + A + 2 H2O [Kim 2011]; linoleoyl-CoA + AH2 + O2 -> gamma-linolenoyl-CoA + A + 2 H2O [Kim 2011]; (9Z,12Z,15Z,18Z,21Z)-tetracosa-9,12,15,18,21-pentaenoic acid + AH2 + O2 -> (6Z,9Z,12Z,15Z,18Z,21Z)-tetracosa-6,9,12,15,18,21-hexaenoic acid + A + H2O [Kim 2013a]; alpha-linolenic acid + AH2 + O2 -> stearidonic acid + A + 2 H2O [Kim 2013a]; linoleic acid + AH2 + O2 -> gamma-linolenic acid + A + H2O [Kim 2013a]
Cofactors in Acanthopagrus schlegelii: cytochrome b5 (the enzyme contains a cytochrome b5 domain) [Kim 2014]
Function in Acanthopagrus schlegelii: evolution (phylogenetic tree of AsD6DES and delta 6- and delta 5-desaturases) [Kim 2014]; metabolism (fatty acid delta 6-desaturase (D6DES) and elongases are key enzymes in the synthesis of polyunsaturated fatty acids (PUFAs) including arachidonic acid (ARA) and eicosapentaenoic acid (EPA) from microorganisms to higher animals. Proposed pathways of polyunsaturated fatty acid biosynthesis from a-linolenic acid and linoleic acid in Acanthopagrus schlegelii, overview) [Kim 2014]
Source tissue in Acanthopagrus schlegelii: liver [Kim 2013a]; muscle [Kim 2013a]
Subunits in Acanthopagrus schlegelii: x * 51800, calculated from amino acid sequence [Kim 2013a]
Molecular weight in Acanthopagrus schlegelii: 51800 Da (x * 51800, calculated from amino acid sequence) [Kim 2013a]
Cloning in Acanthopagrus schlegelii: DNA and amino acid sequence determination and analysis, sequence comparisons and phylogenetic analysis, functional expression in Saccharomyces cerevisiae strain INVSc1 [Kim 2011]; expressed in Saccharomyces cerevisiae strain InvSc1 [Kim 2013a]; gene D6DES, DNA and amino acid sequence determination and analysis, sequence comparisons and phylogenetic tree, functional expression in Saccharomyces cerevisiae strain INVSc1 producing gamma-linolenic acid and stearidonic acid at conversion rates of 26.3-35.6% from exogenous linoleic acid and alpha-linolenic acid substrates, respectively. Fatty acid profiles of GC analysis from transgenic Saccharomyces cerevisiae strain INVSc1, overview [Kim 2014]
Application in Acanthopagrus schlegelii: synthesis (DELTA 6-fatty acid desaturase is used in the synthesis of polyunsaturated fatty acids from microorganisms to higher animals, including arachidonic acid and eicosapentaenoic acid) [Kim 2011]
Substrates and products in Arthrospira platensis: linoleic acid + AH2 + O2 -> gamma-linolenic acid + A + H2O [Kurdrid 2005, Kurdrid 2006]
Cofactors in Arthrospira platensis: cytochrome b5 (with NADPH) [Kurdrid 2006]; Ferredoxin (with FADH2) [Kurdrid 2006]
Specific activity in Arthrospira platensis: 0.3 mM exogenously added NADPH to Escherichia coli cells co-expressing DELTA6 desaturase and cytochrome b5 leads to an increase of the level of gamma-linoleic acid product by 50%, but no effect in Escherichia coli co-expressing DELTA6 desaturase and ferredoxin under the same conditions [Kurdrid 2006]; co-addition of NADPH and FAD to Escherichia coli cells co-expressing DELTA6 desaturase and ferredoxin leads to an increase of the level of gamma-linoleic acid product [Kurdrid 2006]; no activity when expressed in Escherichia coli alone, co-expression of cytochrome b5 is needed [Kurdrid 2006]
Variants in Arthrospira platensis: H129G (expressed in Saccharomyces cerevisiae, grown in SD medium in the presence of 50 microM of linoleic acid substrate, no enzyme activity, can be rescued by 150 mM exogenous imidazole) [Kurdrid 2005]; H129R (expressed in Saccharomyces cerevisiae, grown in SD medium in the presence of 50 microM of linoleic acid substrate, no enzyme activity using linoleic acid as substrate) [Kurdrid 2005]; H305G (expressed in Saccharomyces cerevisiae, grown in SD medium in the presence of 50 microM of linoleic acid substrate, no enzyme activity, can be rescued by 150 mM exogenous imidazole) [Kurdrid 2005]; H305R (expressed in Saccharomyces cerevisiae, grown in SD medium in the presence of 50 microM of linoleic acid substrate, no enzyme activity using linoleic acid as substrate) [Kurdrid 2005]; H89G (expressed in Saccharomyces cerevisiae, grown in SD medium in the presence of 50 microM of linoleic acid substrate, very low enzyme activity, can be rescued by 150 mM exogenous imidazole) [Kurdrid 2005]; H89R (expressed in Saccharomyces cerevisiae, grown in SD medium in the presence of 50 microM of linoleic acid substrate, very low enzyme activity using linoleic acid as substrate) [Kurdrid 2005]
Molecular weight in Arthrospira platensis: 47000 Da (Western Blot, detection of histidine-tagged DELTA6 desaturase expressed in Escherichia coli using a monoclonal antibody against the histidine-tag) [Kurdrid 2006]
Cloning in Arthrospira platensis: expressed in Saccharomyces cerevisiae, strain DBY746 with and without supplementation with linoleic acid [Kurdrid 2005]; expressed in Escherichia coli DH5alpha, co-expressed with cytochrome b5 and ferredoxin, no enzyme activity when expressed in Escherichia coli alone [Kurdrid 2006]; gene desD, functional analysis of the Spirulina promoter in Escherichia coli, the -10 sequence, TATAAT, located at -33 bp relative to the translation start site, is essential for D6D promoter function, an AT-rich inverted repeat -192 to -164 serves as a target-binding site for a transcriptional regulator [Subudhi 2008]
Substrates and products in Rhizopus stolonifer: alpha-linolenic acid + AH2 + O2 -> stearidonic acid + A + 2 H2O [Lu 2009]; linoleic acid + AH2 + O2 -> gamma-linolenic acid + A + H2O [Lu 2009, Lu 2013]; gamma-linolenic acid methyl ester + O2 -> ? [Lu 2013]
Localisation in Rhizopus stolonifer: membrane [Lu 2009]
Source tissue in Rhizopus stolonifer: mycelium [Lu 2009]
Subunits in Rhizopus stolonifer: x * 52410, calculated from amino acid sequence [Lu 2013]
Molecular weight in Rhizopus stolonifer: 52410 Da (calculated from amino acid sequence) [Lu 2009]; 52410 Da (x * 52410, calculated from amino acid sequence) [Lu 2013]
pI in Rhizopus stolonifer: 5.9 (calculated from amino acid sequence) [Lu 2009, Lu 2013]
Storage in Rhizopus stolonifer: 15°C, full-length enzyme in 100 mM sodium phosphate, pH 7.0, 4 h, 16% loss of activity [Lu 2013]
Cloning in Rhizopus stolonifer: expressed in Saccharomyces cerevisiae strain INVScl [Lu 2013]
Substrates and products in Thunbergia alata: palmitoyl-[acyl-carrier protein] + reduced acceptor + O2 -> 6-hexadecenoyl-[acyl-carrier protein] + acceptor + H2O [Cahoon 1997a]; stearoyl-[acyl-carrier protein] + reduced acceptor + O2 -> 6-octadecenoyl-[acyl-carrier protein] + 9-octadecenoyl-[acyl-carrier protein]acceptor + H2O (product: ratio of activity: 2/1) [Cahoon 1997a]
Cofactors in Thunbergia alata: Ferredoxin [Cahoon 1997a, Cahoon 1997b]; Ferredoxin highest activity with Anabaena ferredoxin [Schultz 2000]
Specific activity in Thunbergia alata: 0.1 µmol/min/mg (substrate palmitoyl-[acyl-carrier protein]) [Cahoon 1997a]
Variants in Thunbergia alata: A181T/A188G/Y189F/S205N/L206T/G207A (compared to wild-type: reduced DELTA6 desaturase activity with palmitoyl-[acyl-carrier protein] as substrate, strong DELTA9 desaturase activity with stearoyl-[acyl-carrier protein] as substrate, exhibits DELTA9 desaturase activity with palmitoyl-[acyl-carrier protein] as substrate) [Cahoon 1997a]; A181T/A200F (increase in DELTA6 desaturase activity with palmitoyl-[acyl-carrier protein] as substrate, strong DELTA9 desaturase activity with stearoyl-[acyl-carrier protein] as substrate) [Cahoon 1997a]; A181T/A200F/S205N/L206T/G207A (reduced DELTA6 desaturase activity with palmitoyl-[acyl-carrier protein] as substrate, very low DELTA9 desaturase activity, no DELTA6 desaturase activity with stearoyl-[acyl-carrier protein] as substrate) [Cahoon 1997a]; A188G/Y189F (reduced DELTA6 desaturase activity with palmitoyl-[acyl-carrier protein] as substrate) [Cahoon 1997a]
Cloning in Thunbergia alata: expression of wild-type, A181T/A188G/Y189F/S205N/L206T/G207A, A188G/Y189F, A181T/A200F and A181T/A200F/S205N/L206T/G207A mutant enzyme in Escherichia coli [Cahoon 1997a]; expression of N-terminal truncated enzyme in Escherichia coli [Cahoon 1997b]
Purification in Thunbergia alata: recombinant enzyme [Cahoon 1997a, Cahoon 1997b]
Natural substrates and products in Siganus canaliculatus: alpha-linolenoyl-CoA + 2 ferrocytochrome b5 + O2 + 2 H+ -> stearidonoyl-CoA + 2 ferricytochrome b5 + 2 H2O [Dong 2020]; linoleoyl-CoA + 2 ferrocytochrome b5 + O2 + 2 H+ -> gamma-linolenoyl-CoA + 2 ferricytochrome b5 + 2 H2O [Dong 2020]
Substrates and products in Siganus canaliculatus: alpha-linolenic acid + AH2 + O2 -> ? [Li 2008]; linoleic acid + AH2 + O2 -> ? [Li 2008]
Expression in Siganus canaliculatus: up-regulated (enzyme mRNA expression levels are significantly increased in after treatment with hepatocyte nuclear factor 4alpha agonists (Alverine and Benfluorex) or its mRNA overexpression) [Dong 2020]
Source tissue in Siganus canaliculatus: brain (high expression) [Li 2008]; gill (weak expression) [Li 2008]; liver (high expression) [Li 2008]; hepatocyte [Dong 2020]

Enzyme: EC 1.14.19.3: acyl-CoA 6-desaturase.
Protein in Salmo salar: Q6SES0 [Zheng 2005, Vagner 2011, Wang 2014]; D6fad_b (D2KE02), D6fad_c (D2KE03), Q6SES0 (D6fad_b (D2KE02): gene DELTA6fad_b; gene DELTA6fad_b; D6fad_c (D2KE03): gene DELTA6fad_c; gene DELTA6fad_c; Q6SES0: gene DELTA6fad_a; gene DELTA6fad_a) [Monroig 2010]; studied in [Sayanova 2012]
Names used in Salmo salar: DELTA-6 desaturase [Vagner 2011, Wang 2014]; DELTA6 fatty acyl desaturase [Monroig 2010]; DELTA6fad_b [Monroig 2010]; acyl-CoA-dependent DELTA6-desaturase [Sayanova 2012]; DELTA6-desaturase [Sayanova 2012]; fadsd6 [Wang 2014]
Protein in Glossomastix chrysoplasta: studied in [Hsiao 2007]; D6 (Q49S39) [Shi 2017]
Names used in Glossomastix chrysoplasta: DELTA6 desaturase [Hsiao 2007]; delta 6 desaturase [Shi 2017]; FADS2 [Shi 2017]; GcFADS2 [Shi 2017]
Protein in Micromonas pusilla: A0A172SZR2 [Shi 2015]; FAD6 (C1MKR5) [Shi 2016]
Names used in Micromonas pusilla: acyl-CoA desaturase (ambiguious) [Shi 2015]; delta 6 desaturase [Shi 2015]; FADS6 [Shi 2015, Shi 2016]; MpFADS6 [Shi 2015, Shi 2016]; DELTA-6 desaturase [Shi 2016]
Protein in Thalassiosira pseudonana: desI (Q4G2T1) [Shi 2017]
Names used in Thalassiosira pseudonana: delta 6 desaturase [Shi 2017]; DesI [Shi 2017]; FADS2 [Shi 2017]; TpFADS2 [Shi 2017]
Protein in Acanthopagrus schlegelii: studied in [Kim 2011, Kim 2013a]; A0A1S5R926 [Kim 2014]
Names used in Acanthopagrus schlegelii: D6Des [Kim 2011, Kim 2013a, Kim 2014]; DELTA 6-desaturase [Kim 2011]; delta 6-fatty acid desaturase [Kim 2011, Kim 2013a]; fatty acid DELTA 6-desaturase [Kim 2013a, Kim 2014]; AsD6DES [Kim 2014]
Protein in Arthrospira platensis: C1 [Kurdrid 2005]; studied in [Kurdrid 2006]; desD (Q54795) (strain C1, gene desD) [Subudhi 2008]
Names used in Arthrospira platensis: DELTA6 desaturase [Kurdrid 2006]; D6D [Subudhi 2008]; DELTA6-desaturase [Subudhi 2008]
Protein in Rhizopus stolonifer: Q32VA4 (synonym Rhizopus stolonifer) [Lu 2009]; studied in [Lu 2013]
Names used in Rhizopus stolonifer: D6D [Lu 2009]; delta-6 fatty acid desaturase [Lu 2009]; DELTA6 desaturase [Lu 2009]; DELTA6-fatty acid desaturase [Lu 2013]
Protein in Thunbergia alata: black-eyed Susan vine [Cahoon 1997a]; studied in [Cahoon 1997b, Schultz 2000]
Protein in Siganus canaliculatus: fad1 (B2KKL4) [Li 2008]; rabbitfish [Dong 2020]
Names used in Siganus canaliculatus: DELTA6-desaturase [Li 2008]; DELTA6/DELTA5 fad [Dong 2020]; DELTA6/DELTA5 fatty acyl desaturase [Dong 2020]

References:
[Cahoon 1997a] Cahoon, E.B.; Lindqvist, Y.; Schneider, G.; Shanklin, J. Redesign of soluble fatty acid desaturases from plants from altered substrate specificity and double bond position (1997), Proc. Natl. Acad. Sci. USA, 94, 4872-4877.
[Cahoon 1997b] Cahoon, E.B.; Coughlan, S.J.; Shanklin, J. Characterization of a structurally and functionally diverged acyl-acyl carrier protein desaturase from milkweed seed (1997), Plant Mol. Biol., 33, 1105-1110.
[Schultz 2000] Schultz, D.J.; Suh, M.C.; Ohlrogge, J.B. Stearoyl-acyl carrier protein and unusual acyl-acyl carrier protein desaturase activities are differentially influenced by ferredoxin (2000), Plant Physiol., 124, 681-692.
[Zheng 2005] Zheng, X.; Tocher, D.R.; Dickson, C.A.; Bell, J.G.; Teale, A.J. Highly unsaturated fatty acid synthesis in vertebrates: new insights with the cloning and characterization of a DELTA6 desaturase of Atlantic salmon (2005), Lipids, 40, 13-24.
[Hsiao 2007] Hsiao, T.Y.; Holmes, B.; Blanch, H.W. Identification and functional analysis of a DELTA-6 desaturase from the marine microalga Glossomastix chrysoplasta (2007), Mar. Biotechnol., 9, 154-165.
[Kurdrid 2005] Kurdrid, P.; Subudhi, S.; Hongsthong, A.; Ruengjitchatchawalya, M.; Tanticharoen, M. Functional expression of Spirulina-DELTA6 desaturase gene in yeast, Saccharomyces cerevisiae (2005), Mol. Biol. Rep., 32, 215-226.
[Kurdrid 2006] Kurdrid, P.; Subudhi, S.; Cheevadhanarak, S.; Tanticharoen, M.; Hongsthong, A. Effect of two intermediate electron donors, NADPH and FADH(2), on Spirulina DELTA6-desaturase co-expressed with two different immediate electron donors, cytochrome b5 and ferredoxin, in Escherichia coli (2006), Mol. Biol. Rep., 34, 261-266.
[Subudhi 2008] Subudhi, S.; Kurdrid, P.; Hongsthong, A.; Sirijuntarut, M.; Cheevadhanarak, S.; Tanticharoen, M. Isolation and functional characterization of Spirulina D6D gene promoter: role of a putative GntR transcription factor in transcriptional regulation of D6D gene expression (2008), Biochem. Biophys. Res. Commun., 365, 643-649.
[Li 2008] Li, Y.Y.; Hu, C.B.; Zheng, Y.J.; Xia, X.A.; Xu, W.J.; Wang, S.Q.; Chen, W.Z.; Sun, Z.W.; Huang, J.H. The effects of dietary fatty acids on liver fatty acid composition and Delta6-desaturase expression differ with ambient salinities in Siganus canaliculatus (2008), Comp. Biochem. Physiol. B, 151, 183-190.
[Lu 2009] Lu, H.; Li, J.N.; Chai, Y.R.; Zhang, X.K. Identification and characterization of a novel delta6-fatty acid desaturase gene from Rhizopus nigricans (2009), Mol. Biol. Rep., 36, 2291-2297.
[Vagner 2011] Vagner, M.; Santigosa, E. Characterization and modulation of gene expression and enzymatic activity of DELTA-6 desaturase in teleosts: A review (2011), Aquaculture, 315, 131-143.
[Monroig 2010] Monroig, O.; Zheng, X.; Morais, S.; Leaver, M.J.; Taggart, J.B.; Tocher, D.R. Multiple genes for functional DELTA6 fatty acyl desaturases (Fad) in Atlantic salmon (Salmo salar L.): gene and cDNA characterization, functional expression, tissue distribution and nutritional regulation (2010), Biochim. Biophys. Acta, 1801, 1072-1081.
[Kim 2011] Kim, S.; Kim, J.; Kim, S.; Roh, K.; Kim, H.; Lee, K.; Jang, Y.; Kwon, M.; Park, J. Functional characterization of a DELTA 6-desaturase gene from the black seabream (Acanthopagrus schlegeli) (2011), Biotechnol. Lett., 33, 1185-1193.
[Lu 2013] Lu, H.; Zhu, Y. The thermostability of two kinds of recombinant DELTA6-fatty acid desaturase with different N-terminal sequence lengths in low temperature (2013), Appl. Biochem. Biotechnol., 171, 165-172.
[Kim 2013a] Kim, S.H.; Park, J.S.; Kim, S.Y.; Kim, J.B.; Roh, K.H.; Kim, H.U.; Lee, K.R.; Kim, J.B. Functional characterization of polyunsaturated fatty acid delta 6-desaturase and elongase genes from the black seabream (Acanthopagrus schlegelii) (2013), Cell Biochem. Biophys., 68, 335-346.
[Sayanova 2012] Sayanova, O.; Ruiz-Lopez, N.; Haslam, R.P.; Napier, J.A. The role of DELTA6-desaturase acyl-carrier specificity in the efficient synthesis of long-chain polyunsaturated fatty acids in transgenic plants (2012), Plant Biotechnol. J., 10, 195-206.
[Kim 2014] Kim, S.; Park, J.; Kim, S.; Kim, J.; Roh, K.; Kim, H.; Lee, K.; Kim, J. Functional characterization of polyunsaturated fatty acid delta 6-desaturase and elongase genes from the black seabream (Acanthopagrus schlegelii) (2014), Cell Biochem. Biophys., 68, 335-346 .
[Wang 2014] Wang, Y.D.; Peng, K.C.; Wu, J.L.; Chen, J.Y. Transgenic expression of salmon DELTA-5 and DELTA-6 desaturase in zebrafish muscle inhibits the growth of Vibrio alginolyticus and affects fish immunomodulatory activity (2014), Fish Shellfish Immunol., 39, 223-230 .
[Shi 2015] Shi, H.; Chen, H.; Gu, Z.; Song, Y.; Zhang, H.; Chen, W.; Chen, Y.Q. Molecular mechanism of substrate specificity for delta 6 desaturase from Mortierella alpina and Micromonas pusilla (2015), J. Lipid Res., 56, 2309-2321 .
[Shi 2017] Shi, H.; Wu, R.; Zheng, Y.; Yue, X. Molecular mechanisms underlying catalytic activity of delta 6 desaturase from Glossomastix chrysoplasta and Thalassiosira pseudonana (2017), J. Lipid Res., 59, 79-88 .
[Shi 2016] Shi, H.; Chen, H.; Gu, Z.; Zhang, H.; Chen, W.; Chen, Y.Q. Application of a delta-6 desaturase with alpha-linolenic acid preference on eicosapentaenoic acid production in Mortierella alpina (2016), Microb. Cell Fact., 15, 117 .
[Dong 2020] Dong, Y.; Wang, S.; You, C.; Xie, D.; Jiang, Q.; Li, Y. Hepatocyte nuclear factor 4alpha (Hnf4alpha) is involved in transcriptional regulation of DELTA6/DELTA5 fatty acyl desaturase (Fad) gene expression in marine teleost Siganus canaliculatus (2020), Comp. Biochem. Physiol. B, 239, 110353.